Caption: The reduction of fatty acid oxidation and the induction of lipogenesis both contribute to the accumulation of lipids in the livers of n-3 PUFA-depleted mice. The reduced fatty acid degradation could result from the inhibition of the PPARα pathway. De novo lipogenesis is promoted through SREBP-1c activation. Data suggest that SREBP-1c activation could result from both increased hepatic 2-AG content and LXR activation. The lower n-3 PUFA content in hepatic phospholipids can lead to higher 2-AG production, which could therefore stimulate CB1 and then SREBP-1c expression. Both hepatic n-3 PUFA depletion and higher cholesterol content contribute to LXR activation. Increased SREBP-2 activation, occurring by an unknown mechanism, could play a role in the increased cholesterol synthesis observed in the n-3 PUFA-depleted livers.
Paper: Hepatic n-3 Polyunsaturated Fatty Acid Depletion Promotes Steatosis and Insulin Resistance in Mice: Genomic Analysis of Cellular Targets. Barbara D. Pachikian, et al. PLoS One. 2011;6(8):e23365. PMC3154437, F7
Pathway figure: Hepatic n-3 Polyunsaturated Fatty Acid Depletion Promotes Steatosis and Insulin Resistance in Mice: Genomic Analysis of Cellular Targets
